2-deoxy-D-ribose 1-phosphate degradation in Buchnera aphidicola subsp. Acyrthosiphon pisum (strain APS) (Acyrthosiphon pisum symbiotic bacterium)

Class: Carbohydrate degradation

Sub-pathway: D-glyceraldehyde 3-phosphate and acetaldehyde from 2-deoxy-alpha-D-ribose 1-phosphate
Step 1 of 2: Phosphopentomutase, gene deoB (BU542), UniProt P57607, EC 5.4.2.7
  2-deoxy-alpha-D-ribose 1-phosphate = 2-deoxy-D-ribose 5-phosphate [RHEA:27658]
  alpha-D-ribose 1-phosphate = D-ribose 5-phosphate [RHEA:18793]
  Cofactors: Mn(2+)
  Location: Cytoplasm
  Evidence for the pathway: by sequence model
